Pathway: coenzyme A biosynthesis
Organism: Xanthobacter versatilis

Class: Cofactor biosynthesis

Sub-pathway: CoA from (R)-pantothenate
Step 1 of 5: Pantothenate kinase, gene coaA (Xaut_2287), UniProt A7IHN7, EC 2.7.1.33
  (R)-pantothenate + ATP = (R)-4'-phosphopantothenate + ADP + H(+) [RHEA:16373]
  Location: Cytoplasm
  Evidence for the pathway: by sequence model
